Citric Acid Cycle in an organism that the file does not name
Subsystem of OptFlux repository model iSR432, a genome-scale metabolic model of an organism that the file does not name. It holds 1 reaction.

- mal-L + NAD+ <-> H+ + NADH + Oxaloacetate in the cytosol. malatedehydrogenase (EC 1.1.1.37), no gene assigned.